Organism: Homo sapiens

Regulation collected from pathway and interaction resources:
- TAC1 (Protachykinin-1) activates [this gene product] [BioGRID, CellChatDB, CellPhoneDB, CellTalkDB, Fantom5, Guide2Pharma, HINT, HPMR, HPRD, KEGG, Lit-BM-17, Ramilowski2015, SIGNOR, STRING, Wang, connectomeDB2020, iTALK, scConnect; PMID 10189055, 11137709, 11786503, 12954451, 7682062, 7961636, 8925404, 9190866, 35882833, 7534932, 23597562]
- TAC3 (Tachykinin-3) activates [this gene product] [CellPhoneDB, CellTalkDB, Fantom5, Guide2Pharma, HPMR, HPRD, Ramilowski2015, STRING, Wang, connectomeDB2020, iTALK; PMID 10189055, 7682062, 7961636, 8925404, 9190866]
- TAC4 (Tachykinin-4) acts on [this gene product] [CellTalkDB, Cellinker, Fantom5, HPRD, Ramilowski2015, connectomeDB2020, iTALK; PMID 11786503]
- E2F4 (Transcription factor E2F4) regulates transcription of [this gene product] [HTRIdb; PMID 17531812]
- Binding partners, no direction known: GPRASP1 [HPRD, InnateDB; PMID 15452121]

Intercellular roles and location: cell surface, extracellular, plasma membrane, plasma membrane transmembrane, receptor, transmembrane

Target: TACR2
Identifier: P21452
Protein name: Substance-K receptor